MNXR202112: reaction in the MetaNetX namespace

Reaction: 1-(3-O-sulfo-beta-D-galactosyl)-ceramide (MNXM1368327) + H2O (WATER) = H(+) (MNXM1) + sulfate (MNXM58) + a beta-D-Gal-(1<->1')-ceramide (MNXM743104)
Mass and charge balanced.
Compounds:
- 1-(3-O-sulfo-beta-D-galactosyl)-ceramide (MNXM1368327; chebi:82953), C10H16NO11S*2, charge -1, SMILES [*]C(=O)N[C@@H](CO[C@@H]1O[C@H](CO)[C@H](O)[C@H](OS(=O)(=O)[O-])[C@H]1O)[C@@H]([*])O
- H2O (WATER; mnx:WATER), H2O, charge 0, SMILES [H]O[H]
- H(+) (MNXM1; mnx:PROTON), H, charge 1, SMILES [H+]
- sulfate (MNXM58; chebi:16189), O4S, charge -2, SMILES O=S(=O)([O-])[O-]
- a beta-D-Gal-(1<->1')-ceramide (MNXM743104; chebi:143593), C10H17NO8*2, charge 0, SMILES [*]C(=O)N[C@@H](CO[C@@H]1O[C@H](CO)[C@H](O)[C@H](O)[C@H]1O)[C@@H]([*])O

The same reaction in each source database:
- Rhea 74519: 1-(3-O-sulfo-beta-D-galactosyl)-ceramide + H2O = a beta-D-Gal-(1<->1')-ceramide + sulfate + H(+)
